EC 3.1.3.53: [myosin-light-chain] phosphatase (BRENDA) (part 4 of 5)

Variants:
- construction of synthetic segments of MYPT1 (1-19) and (24-41) and MYPT1(1-19) and (24-41) peptides; Sus scrofa [Eto 2007]
- deletion of the C-terminal residues of MYPT1 at codon 39, 172, 297 and 517 by site directed mutagenesis; Rattus norvegicus [Koga 2007]
- expression of the caspase-3 cleaved form of MYPT1 that lacks the C-terminal end in HeLa cells causes the dissociation of MYPT1 from actin stress fibers; Homo sapiens [Iwasaki 2013]
- knock down of either or both isoforms of enzyme subunit MYPT 1 results in inhibition of myosin regulatory light chain dephosphorylation, of cell migration and adhesion, and in an increase of F-actin relative to G-actin in HeLa-cells; Homo sapiens [Xia 2005]
- mutants of the 133 kDa myosin-binding subunit; Gallus gallus [Ito 1997]
- overexpression of full-length enzyme in NIH3T3 cells in presence of serum causes a marked decrease in number of attached cells, block in the cell cycle prior to M phase and signs of increased apoptosis; Gallus gallus, Homo sapiens [Wu 2005]
- various truncation mutants of the 130 kDa subunit M130; Gallus gallus [Hirano 1997]
- A233S (site-directed mutagenesis of subunit PP1cgamma); Homo sapiens [Scotto-Lavino 2010]
- A281G (site-directed mutagenesis of subunit PP1cgamma); Homo sapiens [Scotto-Lavino 2010]
- D884A (mutant is not cleaved by caspase-3 in apoptotic cells); Mus musculus [Iwasaki 2013]
- DELTA495-1030 (using a deletion mutant it is shown that the C-terminal domain of human MYPT1(495-1030) is responsible for the binding to the N-terminal portion of myosin light meromyosin); Homo sapiens [Khasnis 2014]
- F38A (site-directed mutagenesis of subunit MYPT1, the mutant subunit is unable to bind to subunit PP1cbeta); Homo sapiens [Scotto-Lavino 2010]
- G280A (site-directed mutagenesis of subunit PP1cbeta, the mutation does not affect interaction with MYPT1); Homo sapiens [Scotto-Lavino 2010]
- H237N/K238R (site-directed mutagenesis of subunit PP1cgamma, the mutant subunit shows over 90% reduced ability to bind to subunit MYPT1); Homo sapiens [Scotto-Lavino 2010]
- N124A (catalytic subunit mutant, catalytically inactive); Homo sapiens [Kim 2012]
- N236H/R237K (site-directed mutagenesis of subunit PP1cbeta, the mutation does not affect interaction with MYPT1); Homo sapiens [Scotto-Lavino 2010]
- Q198T (site-directed mutagenesis of subunit PP1cgamma, mutant subunit is unable to bind to subunit MYPT1); Homo sapiens [Scotto-Lavino 2010]
- S232A (site-directed mutagenesis of subunit PP1cbeta, the mutation does not affect interaction with MYPT1); Homo sapiens [Scotto-Lavino 2010]
- T197Q (site-directed mutagenesis of subunit PP1cbeta, the mutant subunit is unable to bind to subunit MYPT1); Homo sapiens [Scotto-Lavino 2010]
- T696A (substitution of Thr696 with Ala eliminates the phosphorylation-dependent inhibition); Homo sapiens [Khasnis 2014]
- T696D (part of myosin phosphatase targeting subunit, inhibitory site); Homo sapiens [Khromov 2009]
- T853A (the extent of inhibition of mutant T853A MLCP is indistinguishable from that of wild-type); Homo sapiens [Khasnis 2014]

Subunits:
- MLCP is a heterotrimer composed of the catalytic subunit belonging to protein phosphatase 1c PPC1, the myosin phosphatase targeting subunit MYPT1, and M21; Rattus norvegicus, Sus scrofa [Koga 2007, Eto 2007]
- MLCP is a heterotrimer composed of the catalytic subunit belonging to protein phosphatase 1c PPC1, the myosin-binding subunit MBS, and M20; Drosophila melanogaster [Mitonaka 2007]
- The leucine-zipper motif at the N terminus of PKG forms a homodimeric coiled coil, the one at the C terminus of MYPT1 is monomeric and non-helical. The leucine-zipper motif of PKG binds to that of MYPT1 to form a heterodimer. When the leucine-zipper motif of MYPT1 is absent, the PKG leucine-zipper motif binds to the coiled coil region and upstream segments of MYPT1 via formation of a heterotetramer; Homo sapiens [Lee 2007]
- enzyme binds to retinoblastoma protein; Gallus gallus, Homo sapiens [Wu 2005]
- enzyme has 3 subunits, the catalytic subunit type 1 protein phosphatase delta, the regulatory subunit MYPT1 and a small subunit M20; Mammalia [Matsumura 2007]
- enzyme has 3 subunits, the catalytic subunit type 1 protein phosphatase delta, the regulatory subunit MYPT1 in smooth muscle and MYPT 2 an isoform of MYPT1 in striated muscle; Mammalia [Okamoto 2006]
- enzyme interacts with synaptophysin; Rattus norvegicus [Lontay 2004]
- myosin phosphatase is a complex that consists of a catalytic subunit protein phosphatase 1c, PP1cbeta, a large subunit myosin phosphatase targeting subunit, MYPT, and a small subunit. Stability of PP1cbeta and MYPT1 is interdependent, knocking down one of the subunits decreases the expression level of the other. MYPT1 binding is restricted to PP1cbeta, the central region of PP1cbeta confers the isoform-specific binding, while the variable, C-terminal domain of PP1cbeta is the region key for isoform-specific interaction with MYPT1. Sequence comparison of PP1 isoforms, overview; Homo sapiens [Scotto-Lavino 2010]
- myosin phosphatase is a heterotrimer composed of the catalytic subunit belonging to protein phosphatase 1 PP1, the myosin phosphatase targeting subunit MYPT1, and M21; Rattus norvegicus, Mus musculus [Lu 2008, Parra 2007]
- structure and molecular properties of the 18.5 kDa isoform of the small subunit of MP with 21 kDa on SDS-PAGE and 18.4 kDa predicted from the amino acid sequence, 2 isoforms: 18.5 and 21 kDa, the small and the 107 kDa targeting subunit form a complex as 1:1 heterodimer; Gallus gallus [Langsetmo 2001]
- the heart-specific small regulatory subunit hHS-M21 of MLCP increases the Ca2+ sensitivity in muscle and binds to the large myosin-binding subunit, it plays a regulatory role in cardiac muscle contraction by its binding to the large subunit MBS, MBS encoded by the MYPT1 gene, not by MYPT2, is the main target subunit of hHS-M21; Homo sapiens [Arimura 2001]
- the myosin-targeting subunit MYPT has 2 isoforms produced by alternative splicing that differ by a central insert: 133 kDa splice-in and 130 kDa splice-out isoform, expression of the MYPT isoforms is both developmentally regulated and tissue-specific; Gallus gallus [Richards 2002]
- x * 130000 + x * 38000 + x * 20000, 130 kDa regulatory myosin-binding subunit, 38 kDa catalytic subunit, 20 kDa regulatory subunit, SDS-PAGE; Gallus gallus [Zhang 1997, Ito 1997]
- x * 130000 + x * 38000 + x * 20000, 38 kDa catalytic subunit PP1c, 130 kDa and 20 kDa non-catalytic subunits M130 and M20, investigation of the interactions among PP1c, M20 and various mutants of M130 using the yeast two-hybrid system; Gallus gallus [Hirano 1997]
- x * 37000 + x * 67000, 37 kDa catalytic subunit, 67 kDa targeting subunit binds to the catalytic subunit, to myosin light chain kinase and Ca2+-independently to calmodulin, ratio of subunits 1:2, MLCPase of the multienzyme complex with myosin light chain kinase is named KAMPPase, SDS-PAGE; Meleagris gallopavo [Sobieszek 1997]
- x * 58000 + x * 40000, enzyme SMP-IV; Meleagris gallopavo [Pato 1988]
- x * 60000 + x * 55000 + x * 38000, 38 kDa catalytic subunit, ratio 1:1:1, enzyme SMP-I, SDS-PAGE; Meleagris gallopavo [Pato 1983, Pato 1988]
- heterotrimer; Gallus gallus [Langsetmo 2001]
- heterotrimer (1 * 110000 + 1 * 37000 + 1 * 21000, enzyme SMPP-1M, 37 kDa catalytic subunit PP1C, 110 kDa regulatory subunit M110); Sus scrofa [Gailly 1996]
- heterotrimer (1 * 130000 + 1 * 38000 + 1 * 20000, 38 kDa catalytic subunit is the type 1delta isoform, 130 kDa regulatory subunit binds myosin and the catalytic subunit, amino acid sequences); Gallus gallus [Shimizu 1994]
- heterotrimer (gizzard MP, 3 subunits: the two isoforms of the large subunit M130/M133 differ by a central insert at residues 512-552, the catalytic subunit PP1c delta isoform, two isoforms of the small subunit M20/M21 differing in the C-terminal sequence and in the presence or absence of leucin zipper motifs); Gallus gallus [Hartshorne 1998]
- heterotrimer (interactions between the 3 subunits of MP); Gallus gallus, Homo sapiens [Hartshorne 1998]
- heterotrimer (x * 130000 + x * 37000 + x * 20000, 37 kDa catalytic subunit, ratio 1:1:1, SDS-PAGE); Gallus gallus [Alessi 1992]
- monomer (1 * 43000, enzyme SMP-II); Meleagris gallopavo [Pato 1988]
- trimer (1 * 20000 + 1 * 38000 + 1 * 110000); Homo sapiens [Ogut 2008]
- trimer (smooth muscle MLCP is a trimeric holoenzyme complex composed of 38 kDa PP1c-delat phosphatase, 110-130 kDa regulatory, myosin-targeting subunit, MYPT1, and a small, 20 kDa M20 subunit, presence of an acid residue cluster and LZ the presence of leucine zipper motifs in the LZ+ MYPT1 splice variant); Rattus norvegicus [Cole 2011]
- trimer myosin light chain phosphatase consists of a catalytic subunit, a large subunit, MYPT1 or MYPT2, and a small subunit; Homo sapiens [Shichi 2010]

Molecular weight:
- 110000 Da (1 * 110000 + 1 * 37000 + 1 * 21000, enzyme SMPP-1M, 37 kDa catalytic subunit PP1C, 110 kDa regulatory subunit M110); Sus scrofa [Gailly 1996]
- 110000 Da (1 * 20000 + 1 * 38000 + 1 * 110000); Homo sapiens [Ogut 2008]
- 110000 Da (isoenzyme PP-1M, gel filtration); Oryctolagus cuniculus [Chisholm 1988]
- 130000 Da (1 * 130000 + 1 * 38000 + 1 * 20000, 38 kDa catalytic subunit is the type 1delta isoform, 130 kDa regulatory subunit binds myosin and the catalytic subunit, amino acid sequences); Gallus gallus [Shimizu 1994]
- 130000 Da (Western blot analysis); Mammalia [Okamoto 2006]
- 130000 Da (myosin binding subunit, SDS-PAGE); Homo sapiens [Sharma 2008]
- 130000 Da (x * 130000 + x * 37000 + x * 20000, 37 kDa catalytic subunit, ratio 1:1:1, SDS-PAGE); Gallus gallus [Alessi 1992]
- 130000 Da (x * 130000 + x * 38000 + x * 20000, 130 kDa regulatory myosin-binding subunit, 38 kDa catalytic subunit, 20 kDa regulatory subunit, SDS-PAGE); Gallus gallus [Zhang 1997, Ito 1997]
- 130000 Da (x * 130000 + x * 38000 + x * 20000, 38 kDa catalytic subunit PP1c, 130 kDa and 20 kDa non-catalytic subunits M130 and M20, investigation of the interactions among PP1c, M20 and various mutants of M130 using the yeast two-hybrid system); Gallus gallus [Hirano 1997]
- 150000 Da (kinase- and myosin-associated protein phosphatase KAMPPase, gel filtration); Meleagris gallopavo [Sobieszek 1997]
- 165000 Da (sedimentation equilibrium centrifugation); Meleagris gallopavo [Pato 1983]
- 18500 Da (small subunit of MP, mass spectrometry); Gallus gallus [Langsetmo 2001]
- 20000 Da (1 * 130000 + 1 * 38000 + 1 * 20000, 38 kDa catalytic subunit is the type 1delta isoform, 130 kDa regulatory subunit binds myosin and the catalytic subunit, amino acid sequences); Gallus gallus [Shimizu 1994]
- 20000 Da (1 * 20000 + 1 * 38000 + 1 * 110000); Homo sapiens [Ogut 2008]
- 20000 Da (x * 130000 + x * 37000 + x * 20000, 37 kDa catalytic subunit, ratio 1:1:1, SDS-PAGE); Gallus gallus [Alessi 1992]
- 20000 Da (x * 130000 + x * 38000 + x * 20000, 130 kDa regulatory myosin-binding subunit, 38 kDa catalytic subunit, 20 kDa regulatory subunit, SDS-PAGE); Gallus gallus [Zhang 1997, Ito 1997]
- 20000 Da (x * 130000 + x * 38000 + x * 20000, 38 kDa catalytic subunit PP1c, 130 kDa and 20 kDa non-catalytic subunits M130 and M20, investigation of the interactions among PP1c, M20 and various mutants of M130 using the yeast two-hybrid system); Gallus gallus [Hirano 1997]
- 21000 Da (1 * 110000 + 1 * 37000 + 1 * 21000, enzyme SMPP-1M, 37 kDa catalytic subunit PP1C, 110 kDa regulatory subunit M110); Sus scrofa [Gailly 1996]
- 230000 Da (gel filtration); Meleagris gallopavo [Pato 1983]
- 230000 Da (glycerol gradient centrifugation, gel filtration, sedimentation data); Gallus gallus [Alessi 1992]
- 37000 Da (1 * 110000 + 1 * 37000 + 1 * 21000, enzyme SMPP-1M, 37 kDa catalytic subunit PP1C, 110 kDa regulatory subunit M110); Sus scrofa [Gailly 1996]
- 37000 Da (x * 130000 + x * 37000 + x * 20000, 37 kDa catalytic subunit, ratio 1:1:1, SDS-PAGE); Gallus gallus [Alessi 1992]
- 37000 Da (x * 37000 + x * 67000, 37 kDa catalytic subunit, 67 kDa targeting subunit binds to the catalytic subunit, to myosin light chain kinase and Ca2+-independently to calmodulin, ratio of subunits 1:2, MLCPase of the multienzyme complex with myosin light chain kinase is named KAMPPase, SDS-PAGE); Meleagris gallopavo [Sobieszek 1997]
- 38000 Da (1 * 130000 + 1 * 38000 + 1 * 20000, 38 kDa catalytic subunit is the type 1delta isoform, 130 kDa regulatory subunit binds myosin and the catalytic subunit, amino acid sequences); Gallus gallus [Shimizu 1994]
- 38000 Da (1 * 20000 + 1 * 38000 + 1 * 110000); Homo sapiens [Ogut 2008]
- 38000 Da (x * 130000 + x * 38000 + x * 20000, 130 kDa regulatory myosin-binding subunit, 38 kDa catalytic subunit, 20 kDa regulatory subunit, SDS-PAGE); Gallus gallus [Zhang 1997, Ito 1997]
- 38000 Da (x * 130000 + x * 38000 + x * 20000, 38 kDa catalytic subunit PP1c, 130 kDa and 20 kDa non-catalytic subunits M130 and M20, investigation of the interactions among PP1c, M20 and various mutants of M130 using the yeast two-hybrid system); Gallus gallus [Hirano 1997]
- 38000 Da (x * 60000 + x * 55000 + x * 38000, 38 kDa catalytic subunit, ratio 1:1:1, enzyme SMP-I, SDS-PAGE); Meleagris gallopavo [Pato 1983, Pato 1988]
- 40000 Da (x * 58000 + x * 40000, enzyme SMP-IV); Meleagris gallopavo [Pato 1988]
- 43000 Da (1 * 43000, enzyme SMP-II); Meleagris gallopavo [Pato 1988]
- 50000 Da (gel filtration); Physarum polycephalum [Okada 2010]
- 55000 Da (x * 60000 + x * 55000 + x * 38000, 38 kDa catalytic subunit, ratio 1:1:1, enzyme SMP-I, SDS-PAGE); Meleagris gallopavo [Pato 1983, Pato 1988]
- 58000 Da (x * 58000 + x * 40000, enzyme SMP-IV); Meleagris gallopavo [Pato 1988]
- 60000 Da (x * 60000 + x * 55000 + x * 38000, 38 kDa catalytic subunit, ratio 1:1:1, enzyme SMP-I, SDS-PAGE); Meleagris gallopavo [Pato 1983, Pato 1988]
- 65000 Da (catalytic subunit of KAMPPase, gel filtration); Meleagris gallopavo [Sobieszek 1997]
- 67000 Da (x * 37000 + x * 67000, 37 kDa catalytic subunit, 67 kDa targeting subunit binds to the catalytic subunit, to myosin light chain kinase and Ca2+-independently to calmodulin, ratio of subunits 1:2, MLCPase of the multienzyme complex with myosin light chain kinase is named KAMPPase, SDS-PAGE); Meleagris gallopavo [Sobieszek 1997]

pH optimum:
- 7 (assay at); Meleagris gallopavo, Bos taurus, Oryctolagus cuniculus, Gallus gallus, Homo sapiens [Pato 1988, Chisholm 1988, Sato 2001, Khasnis 2014]
- 7 (dephosphorylation of intact myosin or isolated myosin light-chain by the catalytic subunit); Meleagris gallopavo [Pato 1983]
- 7.4 (assay at); Ovis aries, Homo sapiens [Belik 1998, Muranyi 1998]
- 7.5 (assay at); Sus scrofa, Meleagris gallopavo, Homo sapiens [Etter 2001, Hirano 1997, Iwasaki 2013]
- 7.5 (dephosphorylation of myosin light-chain by the holoenzyme); Meleagris gallopavo [Pato 1983]
- 7.6 (assay at); Physarum polycephalum [Okada 2010]

Temperature optimum:
- 20 °C (assay at); Homo sapiens [Khasnis 2014]
- 25 °C (assay at); Meleagris gallopavo, Gallus gallus, Homo sapiens [Sobieszek 1997, Sato 2001, Iwasaki 2013]
- 25 °C (assay at, dephosphorylation of myosin light chain kinase in presence or absence of calmodulin bound to the kinase); Meleagris gallopavo [Pato 1983]
- 30 °C (assay at); Meleagris gallopavo, Bos taurus, Oryctolagus cuniculus, Gallus gallus, Ovis aries, Homo sapiens [Pato 1983, Pato 1988, Chisholm 1988, Ito 1997, Belik 1998, Muranyi 1998, Essler 1998, Hirano 1997]

Storage:
- -20°C, enzyme SMP-I, 20 mM KCl, 20 mM Tris-HCl, pH 7.4, 50% glycerol, 0.5 mM EGTA, 0.5 mM EDTA, 1 mM dithiothreitol, at least 1 year, stable; Meleagris gallopavo [Pato 1983]
- -20°C, enzyme SMP-IV, 20 mM KCl, 20 mM Tris-HCl, pH 7.4, 50% glycerol, 0.1 mM EGTA, 0.1 mM EDTA, 1 mM dithiothreitol, 0.1 mM phenylmethylsulfonyl fluoride, several months, stable; Meleagris gallopavo [Pato 1988]
- -20°C, several months, stable; Gallus gallus [Alessi 1992]
- -70°C, enzyme SMP-I, 1 M KCl, 20 mM Tris-HCl, pH 7.4, 0.5 mM EGTA, 0.5 mM EDTA, 1 mM dithiothreitol, at least 1 year, stable; Meleagris gallopavo [Pato 1983]

Crystal structure:
- determination of three-dimensional structure of the 57-residue peptide corresponding to residue 658-714 of myosin phosphatase targeting subunit 1 using multi-dimensional NMR techniques; Homo sapiens [Mori 2009]

Cloning:
- a 72.5 kDa N-terminal fragment of the 110 kDa subunit is cloned; Rattus norvegicus [Gailly 1996]
- an 89.6 kDa N-terminal fragment of MYPT1, an isoform of the 130 kDa regulatory targeting subunit of myosin phosphatase, is cloned and sequenced, MYPT is expressed by 2 genes, the two gene classes are termed MYPT1 and MYPT2; Sus scrofa [Hirano 1999]
- cDNAs encoding the 133 kDa myosin-binding subunit and the 20 kDa regulatory subunit are cloned and expressed in Escherichia coli BL21(DE3); Gallus gallus [Ito 1997]
- cDNAs encoding the 2 isoforms of the 130 kDa myosin binding subunit are cloned and sequenced; Gallus gallus [Shimizu 1994]
- cDNAs encoding the heart-specific small regulatory subunit isoforms hHS-M21 A and B of MLCP are cloned, sequenced and expressed in Escherichia coli, the small subunit is the product of the same gene as the large subunit: MYPT2, genomic structure of the gene for hHS-M21, the genes MYPT1 and MYPT2 encoding the large myosin-binding subunit MBS are cloned and expressed in Escherichia coli, genomic organisation of the MYPT2 gene, located on chromosome 1q32; Homo sapiens [Arimura 2001]
- cloning of the cDNAs encoding the 130 kDa regulatory myosin-binding subunit MLCPa, the 38 kDa catalytic subunit MLCPc and the 20 kDa regulatory subunit MLCPsr, the full-length 130 kDa subunit is expressed in SF9 insect cells using the baculovirus expression system and sequenced; Gallus gallus [Zhang 1997]
- co-expression of each of two myc-tagged myosin PPase targeting subunit 1 (MYPT1) isozymes with HA-tagged MLC phosphatase catalytic subunit CS1beta in COS-7 cells, and co-expression with ERM proteins ezrin, radixin, and moesin in COS-7 cells; Homo sapiens [Kim 2012]
- expressed in Escherichia coli XL-10 Gold cells; Homo sapiens [Sharma 2008]
- expressed in Mus musculus; Homo sapiens [Mizuno 2008]
- expression in DO11/10 T cells, downregulation of myosin phosphatase genes by using siRNA for PP1 isoforms and MYPT1; Mus musculus [Parra 2007]
- expression in Escherichia coli; Homo sapiens [Lee 2015]
- expression of FLAG-tagged full-length catalytic subunit MYPT1 in COS-7 cells, co-expression with Rho-associated kinase; Homo sapiens [Shichi 2010]
- expression of wild-type and mutant enzymes in CHO cells using a retroviral vector; Homo sapiens [Scotto-Lavino 2010]
- His-tagged 57-residue peptide corresponding to residue 658-714 of myosin phosphatase targeting subunit 1 expressed in Escherichia coli; Homo sapiens [Mori 2009]
- in Escherichia coli, expression of various C-terminal MYPT1 peptides bearing various combinations of a predicted coiled coil region, extensions preceding this coiled coil region, and the leucine-zipper motif; Homo sapiens [Lee 2007]
- MLCP complex (MYPT1-PP1 dimer) is transiently expressed in COS1 cells; Homo sapiens [Khasnis 2014]
- myosin-binding subunit of MLCP is cloned and expressed in SF9 cells; Rattus norvegicus [Niiro 2003]
- of MYPT1 in yeast AH109 strain for yeast two hybrid screening, MLCP holoenzyme in Sf9 cells by coinfection of rat His MYPT1, Flag MYPT1, rat PP1delta, and rat M21 expressing viruses, transfection of COS7 or NIH3T3 cells; Rattus norvegicus [Koga 2007]
- overexpression of MYPT1 and MYPT2 in primary cultures of cardiac myocytes and in COS7 cells using baculoviral and adenoviral expression systems; Mammalia [Okamoto 2006]
- several isoforms of the large targeting subunit MYPT are encoded by 2 genes: MYPT1 and MYPT2, located on chromosomes 12 and 1, structure of MYPT1, MYPT2 is cloned from brain; Homo sapiens [Hartshorne 1998]
- subunits are expressed as a GST-fusion protein in Escherichia coli; Danio rerio [Jayashankar 2013]
- targeting subunit of myosin phosphatase; Homo sapiens [Webb 2009]
- the 18.5 kDa isoform of the small subunit of MP is cloned and expressed in Escherichia coli KS1000(DE3); Gallus gallus [Langsetmo 2001]
- the lethal mutation FP41 is a missense mutation changing one of the six highly conserved residues in the catalytic domain, D222N in flw-PA and D91N in flw-PB, it is mapped by meiotic recombination with visible recessive markers to the region between cut (7B4) and vermilion (9F11) and between P-elements PBac(WH)CG34408f03664 (9B7) and PBac(WH)Neb-cGPf02352 (9C4), sequence determination of the wild-type and mutant gene from genomic DNA from single FP41/Y larvae and controls; Drosophila melanogaster [Sun 2011]
- various parts of myosin phosphatase targeting subunit GST-fusions expressed in Escherichia coli; Homo sapiens [Khromov 2009]

References:
[Sobieszek 1997] Sobieszek, A.; Borkowski, J.; Babiychuk, V.S. Purification and characterization of a smooth muscle myosin light chain kinase-phosphatase complex (1997), J. Biol. Chem., 272, 7034-7041.
[Pato 1983] Pato, M.D.; Adelstein, R.S. Purification and characterization of a multisubunit phosphatase from turkey gizzard smooth muscle. The effect of calmodulin binding to myosin light chain kinase on dephosphorylation (1983), J. Biol. Chem., 258, 7047-7054.
[Pato 1988] Pato, M.D.; Kerc, E. Purification of smooth muscle myosin phosphatase from turkey gizzard (1988), Methods Enzymol., 159, 446-453.
[Shimizu 1994] Shimizu, H.; Ito, M.; Miyahara, M.; Ichikawa, K.; Okubo, S.; Konishi, T.; Naka, M.; Tanaka, T.; Hirano, K.; Hartshorne, D.J.; Nakano, T. Characterization of the myosin-binding subunit of smooth muscle myosin phosphatase (1994), J. Biol. Chem., 269, 30407-30411.
[Chisholm 1988] Chisholm, A.A.K.; Cohen, P. The myosin-bound form of protein phosphatase 1 (PP-1M) is the enzyme that dephosphorylates native myosin in skeletal and cardiac muscles (1988), Biochim. Biophys. Acta, 971, 163-169.
[Alessi 1992] Alessi, D.; MacDougall, L.K.; Sola, M.M.; Ikebe, M.; Cohen, P. The control of protein phosphatase-1 by targetting subunits. The major myosin phosphatase in avian smooth muscle is a novel form of protein phosphatase-1 (1992), Eur. J. Biochem., 210, 1023-1035.
[Sato 2001] Sato, O.; Ogawa, Y. Myosin assembly critical for the enzyme activity of smooth muscle myosin phosphatase: Effects of MgATP, ionic strength, and Mg2+ (2001), J. Biochem., 129, 881-889.
[Hirano 1999] Hirano, M.; Niiro, N.; Hirano, K.; Nishimura, J.; Hartshorne, D.J.; Kanaide, H. Expression, subcellular localization, and cloning of the 130-kDa regulatory subunit of myosin phosphatase in porcine aortic endothelial cells (1999), Biochem. Biophys. Res. Commun., 254, 490-496.
[Zhang 1997] Zhang, Y.; Mabuchi, K.; Tao, T. Expression in insect cells and characterization of the 110 kDa anchoring subunit of myosin light chain phosphatase (1997), Biochim. Biophys. Acta, 1343, 51-58.
[Ito 1997] Ito, M.; Feng, J.; Tsujino, S.; Inagaki, N.; Inagaki, M.; Tanaka, J.; Ichikawa, K.; Hartshorne, D.J.; Nakano, T. Interaction of smooth muscle myosin phosphatase with phospholipids (1997), Biochemistry, 36, 7607-7614.
[Gailly 1996] Gailly, P.; Wu, X.; Haystead, T.A.J.; Somlyo, A.P.; Cohen, P.T.W.; Cohen, P.; Somlyo, A.V. Regions of the 110-kDa regulatory subunit M110 required for regulation of myosin-light-chain-phosphatase activity in smooth muscle (1996), Eur. J. Biochem., 239, 326-332.
[Belik 1998] Belik, J.; Majumdar, R.; Fabris, V.E.; Kerc, E.; Pato, M.D. Myosin light chain phosphatase and kinase abnormalities in fetal sheep pulmonary hypertension (1998), Pediatr. Res., 43, 57-61.
[Richards 2002] Richards, C.T.; Ogut, O.; Brozovich, F.V. Agonist-induced force enhancement. The role of isoforms and phosphorylation of the myosin-targeting subunit of myosin light chain phosphatase (2002), J. Biol. Chem., 277, 4422-4427.
[Langsetmo 2001] Langsetmo, K.; Stafford, W.F., 3rd; Mabuchi, K.; Tao, T. Recombinant small subunit of smooth muscle myosin light chain phosphatase. Molecular properties and interactions with the targeting subunit (2001), J. Biol. Chem., 276, 34318-34322.
[Etter 2001] Etter, E.F.; Eto, M.; Wardle, R.L.; Brautigan, D.L.; Murphy, R.A. Activation of myosin light chain phosphatase in intact arterial smooth muscle during nitric oxide-induced relaxation (2001), J. Biol. Chem., 276, 34681-34685.
[Muranyi 1998] Muranyi, A.; Erdodi, F.; Ito, M.; Gergely, P.; Hartshorne, D.J. Identification and localization of myosin phosphatase in human platelets (1998), Biochem. J., 330, 225-231.
[Niiro 2003] Niiro, N.; Koga, Y.; Ikebe, M. Agonist-induced changes in the phosphorylation of the myosin-binding subunit of myosin light chain phosphatase and CPI17, two regulatory factors of myosin light chain phosphatase, in smooth muscle (2003), Biochem. J., 369, 117-128.
[Essler 1998] Essler, M.; Amano, M.; Kruse, H.J.; Kaibuchi, K.; Weber, P.C.; Aepfelbacher, M. Thrombin inactivates myosin light chain phosphatase via Rho and its target Rho kinase in human endothelial cells (1998), J. Biol. Chem., 273, 21867-21874.
[Hirano 1997] Hirano, K.; Phan, B.C.; Hartshorne, D.J. Interactions of the subunits of smooth muscle myosin phosphatase (1997), J. Biol. Chem., 272, 3683-3688.
[Arimura 2001] Arimura, T.; Suematsu, N.; Zhou, Y.B.; Nishimura, J.; Satoh, S.; Takeshita, A.; Kanaide, H.; Kimura, A. Identification, characterization, and functional analysis of heart-specific myosin light chain phosphatase small subunit (2001), J. Biol. Chem., 276, 6073-6082.
[Hartshorne 1998] Hartshorne, D.J. Myosin phosphatase: Subunits and interactions (1998), Acta Physiol. Scand., 164, 483-493.
[Xia 2005] Xia, D.; Stull, J.T.; Kamm, K.E. Myosin phosphatase targeting subunit 1 affects cell migration by regulating myosin phosphorylation and actin assembly (2005), Exp. Cell Res., 304, 506-517.
[Lontay 2004] Lontay, B.; Serfozo, Z.; Gergely, P.; Ito, M.; Hartshorne, D.J.; Erdodi, F. Localization of myosin phosphatase target subunit 1 in rat brain and in primary cultures of neuronal cells (2004), J. Comp. Neurol., 478, 72-87.
[Wu 2005] Wu, Y.; Muranyi, A.; Erdodi, F.; Hartshorne, D.J. Localization of myosin phosphatase target subunit and its mutants (2005), J. Muscle Res. Cell Motil., 26, 123-134.
[Lu 2008] Lu, Y.; Zhang, H.; Gokina, N.I.; Mandala, M.; Sato, O.; Ikebe, M.; Osol, G.; Fisher, S.A. Uterine artery myosin phosphatase isoform switching and increased sensitivity to SNP in a rat L-NAME model of hypertension of pregnancy (2008), Am. J. Physiol. Cell Physiol., 294, C564-C571.
[Matsumura 2007] Matsumura, F.; Hartshorne, D.J. Myosin phosphatase target subunit: Many roles in cell function (2007), Biochem. Biophys. Res. Commun., 369, 149-56.
[Okamoto 2006] Okamoto, R.; Kato, T.; Mizoguchi, A.; Takahashi, N.; Nakakuki, T.; Mizutani, H.; Isaka, N.; Imanaka-Yoshida, K.; Kaibuchi, K.; Lu, Z.; Mabuchi, K.; Tao, T.; Hartshorne, D.J.; Nakano, T.; Ito, M. Characterization and function of MYPT2, a target subunit of myosin phosphatase in heart (2006), Cell. Signal., 18, 1408-1416.
[Mitonaka 2007] Mitonaka, T.; Muramatsu, Y.; Sugiyama, S.; Mizuno, T.; Nishida, Y. Essential roles of myosin phosphatase in the maintenance of epithelial cell integrity of Drosophila imaginal disc cells (2007), Dev. Biol., 309, 78-86.
[Parra 2007] Parra, M.; Mahmoudi, T.; Verdin, E. Myosin phosphatase dephosphorylates HDAC7, controls its nucleocytoplasmic shuttling, and inhibits apoptosis in thymocytes (2007), Genes Dev., 21, 638-643.
[Lee 2007] Lee, E.; Hayes, D.B.; Langsetmo, K.; Sundberg, E.J.; Tao, T.C. Interactions between the leucine-zipper motif of cGMP-dependent protein kinase and the C-terminal region of the targeting subunit of myosin light chain phosphatase (2007), J. Mol. Biol., 373, 1198-1212.
[Koga 2007] Koga, Y.; Ikebe, M. A novel regulatory mechanism of myosin light chain phosphorylation via binding of 14-3-3 to myosin phosphatase (2007), Mol. Biol. Cell, 19, 1062-1071.
[Eto 2007] Eto, M.; Kitazawa, T.; Matsuzawa, F.; Aikawa, S.; Kirkbride, J.A.; Isozumi, N.; Nishimura, Y.; Brautigan, D.L.; Ohki, S. Phosphorylation-induced conformational switching of CPI-17 produces a potent myosin phosphatase inhibitor (2007), Structure, 15, 1591-1602.
[Mizuno 2008] Mizuno, Y.; Isotani, E.; Huang, J.; Ding, H.; Stull, J.T.; Kamm, K.E. Myosin light chain kinase activation and calcium sensitization in smooth muscle in vivo (2008), Am. J. Physiol. Cell Physiol., 295, C358-C364.
[Sharma 2008] Sharma, A.K.; Zhou, G.P.; Kupferman, J.; Surks, H.K.; Christensen, E.N.; Chou, J.J.; Mendelsohn, M.E.; Rigby, A.C. Probing the interaction between the coiled-coil leucine zipper of cGMP-dependent protein kinase Ialpha and the C-terminus of the myosin binding subunit of the myosin light chain phosphatase (2008), J. Biol. Chem., 283, 32860-32869.
[Ogut 2008] Ogut, O.; Brozovich, F.V. The potential role of MLC phosphatase and MAPK signalling in the pathogenesis of vascular dysfunction in heart failure (2008), J. Cell. Mol. Med., 12, 2158-2164.
[Webb 2009] Webb, J.D.; Muranyi, A.; Pugh, C.W.; Ratcliffe, P.J.; Coleman, M.L. MYPT1, the targeting subunit of smooth-muscle myosin phosphatase, is a substrate for the asparaginyl hydroxylase factor inhibiting hypoxia-inducible factor (FIH) (2009), Biochem. J., 420, 327-333.
[Khromov 2009] Khromov, A.; Choudhury, N.; Stevenson, A.S.; Somlyo, A.V.; Eto, M. Phosphorylation-dependent autoinhibition of myosin light chain phosphatase accounts for Ca2+ sensitization force of smooth muscle contraction (2009), J. Biol. Chem., 284, 21569-21579.
[Mori 2009] Mori, S.; Iwaoka, R.; Eto, M.; Ohki, S. Solution structure of the inhibitory phosphorylation domain of myosin phosphatase targeting subunit 1 (2009), Proteins, 77, 732-735.
[Cole 2011] Cole, W.C.; Welsh, D.G. Role of myosin light chain kinase and myosin light chain phosphatase in the resistance arterial myogenic response to intravascular pressure (2011), Arch. Biochem. Biophys., 510, 160-173.
[Okada 2010] Okada, C.; Nakamura, A.; Tomioka, S.; Kohama, K.; Kaneko, T.S. Purification and characterization of the plasmodial phosphatase that hydrolyses the phosphorylated light chain of Physarum myosin II from Physarum polycephalum (2010), Cell Biol. Int., 34, 827-835.
[Sun 2011] Sun, Y.; Yan, Y.; Denef, N.; Schuepbach, T. Regulation of somatic myosin activity by protein phosphatase 1beta controls Drosophila oocyte polarization (2011), Development, 138, 1991-2001.
[Shichi 2010] Shichi, D.; Arimura, T.; Ishikawa, T.; Kimura, A. Heart-specific small subunit of myosin light chain phosphatase activates rho-associated kinase and regulates phosphorylation of myosin phosphatase target subunit 1 (2010), J. Biol. Chem., 285, 33680-33690.
[Scotto-Lavino 2010] Scotto-Lavino, E.; Garcia-Diaz, M.; Du, G.; Frohman, M.A. Basis for the isoform-specific interaction of myosin phosphatase subunits protein phosphatase 1c beta and myosin phosphatase targeting subunit 1 (2010), J. Biol. Chem., 285, 6419-6424.
[Kim 2012] Kim, K.M.; Csortos, C.; Czikora, I.; Fulton, D.; Umapathy, N.S.; Olah, G.; Verin, A.D. Molecular characterization of myosin phosphatase in endothelium (2012), J. Cell. Physiol., 227, 1701-1708.
[Khasnis 2014] Khasnis, M.; Nakatomi, A.; Gumpper, K.; Eto, M. Reconstituted human myosin light chain phosphatase reveals distinct roles of two inhibitory phosphorylation sites of the regulatory subunit, MYPT1 (2014), Biochemistry, 53, 2701-2709.
[Iwasaki 2013] Iwasaki, T.; Katayama, T.; Kohama, K.; Endo, Y.; Sawasaki, T. Myosin phosphatase is inactivated by caspase-3 cleavage and phosphorylation of myosin phosphatase targeting subunit 1 during apoptosis (2013), Mol. Biol. Cell, 24, 748-756.
[Jayashankar 2013] Jayashankar, V.; Nguyen, M.J.; Carr, B.W.; Zheng, D.C.; Rosales, J.B.; Rosales, J.B.; Weiser, D.C. Protein phosphatase 1 beta paralogs encode the zebrafish myosin phosphatase catalytic subunit (2013), PLoS ONE, 8, e75766.
[Lee 2015] Lee, E.; Stafford, W.3. Interaction of myosin phosphatase target subunit (MYPT1) with myosin phosphatase-RhoA interacting protein (MRIP) a role of glutamic acids in the interaction (2015), PLoS One, 10, e0139875 .